Fatty acid metabolism in Streptococcus pyogenes serotype M49 (strain NZ131)

Class: Lipid metabolism

Member: Oleate hydratase, gene sph (Spy49_0398), UniProt B5XK69, EC 4.2.1.53
  (9Z)-octadecenoate + H2O => (R)-10-hydroxyoctadecanoate [RHEA:21852] PMID:20145247
  (9Z)-octadecenoate + H2O => 10-hydroxyoctadecanoate [RHEA:75751] PMID:20145247
  (9Z)-hexadecenoate + H2O => 10-hydroxyhexadecanoate [RHEA:75767] PMID:20145247
  (9Z,12Z)-octadecadienoate + H2O => (12Z)-10-hydroxyoctadecenoate [RHEA:76599] PMID:20145247
  (12Z)-10-hydroxyoctadecenoate + H2O => 10,13-dihydroxyoctadecanoate [RHEA:76603] PMID:20145247
  (9Z,12Z,15Z)-octadecatrienoate + H2O => (12Z,15Z)-10-hydroxyoctadecadienoate [RHEA:76607] PMID:20145247
  Cofactors: FAD
  Function: Catalyzes the hydration of oleate at its cis-9-double bond to yield 10-hydroxyoctadecanoate, probably in the (R) configuration, and of linoleate at its cis-9- and cis-12-double bond to yield 10-hydroxy-12-octadecenoate and 10,13-dihydroxyoctadecanoate. Is not active on trans-double bonds and esterified fatty acids as substrate; is only active on cis-9- and/or cis-12-double bond of C16 and C18 fatty acids without any trans-configurations, producing 10-hydroxy and 10,13-dihydroxy derivatives. Appears to play a role in oleic acid detoxification and bacterial virulence.
